Testosterone
Pimephales promelas, Comparative Toxicogenomics Database, MeSH D013739

Interactions in context:
- Testosterone affects the reaction [Estradiol binds to ER protein] (PMID 16398133)

Effects on cell and tissue processes:
- [Ketoconazole results in decreased testosterone biosynthetic process] which results in decreased abundance of Testosterone, in Plasma (PMID 22417765)
